UMP biosynthesis via de novo pathway in Cyclocybe aegerita (Black poplar mushroom) (Agrocybe aegerita)

Class: Pyrimidine metabolism

Sub-pathway: orotate from (S)-dihydroorotate (quinone route)
Step 1 of 1: Dihydroorotate dehydrogenase (quinone), mitochondrial, gene URA1, UniProt P28294, EC 1.3.5.2
  (S)-dihydroorotate + a quinone = orotate + a quinol [RHEA:30187]
  Cofactors: FMN
  Location: Mitochondrion inner membrane; Single-pass membrane protein
